bendiocarb
Homo sapiens, Comparative Toxicogenomics Database, MeSH C007725

Bendiocarb results in decreased activity of protein:
- ACHE (PMID 21251949)

Bendiocarb results in increased activity of protein:
- NFE2L2 (PMID 20143881)

Interactions in context:
- bendiocarb inhibits the reaction [Estradiol results in increased activity of ESR1 protein] (PMID 9126867)
- bendiocarb inhibits the reaction [Progesterone results in increased activity of PGR protein] (PMID 9126867)

Effects on cell and tissue processes:
- bendiocarb results in increased positive regulation of cell death, in Trophoblasts, Cells, Cultured (PMID 40434365)
